# STIGMA

Organism: Arabidopsis thaliana
Source: PlantGSEA

PO:0009073 stigma

Genes (85):
- RSW10 (Ribose 5-phosphate isomerase, type A protein)
- DUF6 (agenet domain protein (DOMAIN OF UNKNOWN FUNCTION 724 6))
- E2F1 (E2F transcription factor 1)
- GATL10 (galacturonosyltransferase-like 10)
- LACS2 (long-chain acyl-CoA synthetase 2)
- AT5G19880 (Peroxidase superfamily protein)
- SBT4.13 (subtilase 4.13)
- HEC3 (basic helix-loop-helix (bHLH) DNA-binding superfamily protein)
- ARIA (ARM repeat protein interacting with ABF2)
- MLO12 (Seven transmembrane MLO family protein)
- ARPN (plantacyanin)
- GASA1 (GAST1 protein homolog 1)
- RAB1A (RAB GTPase homolog 1A)
- ADC1 (arginine decarboxylase 1)
- SYP72 (syntaxin of plants 72)
- GATL6 (galacturonosyltransferase 6)
- HEC2 (basic helix-loop-helix (bHLH) DNA-binding superfamily protein)
- HEMD (uroporphyrinogen-III synthase family protein)
- DUF9 (agenet domain protein (DOMAIN OF UNKNOWN FUNCTION 724 9))
- LACS1 (AMP-dependent synthetase and ligase family protein)
- PGR5 (proton gradient regulation 5)
- TPS13 (terpenoid synthase 13)
- IAMT1 (IAA carboxylmethyltransferase 1)
- ACS5 (ACC synthase 5)
- DRIP1 (DREB2A-interacting protein 1)
- PANC (pantoate-beta-alanine ligase)
- AT3G15356 (Legume lectin family protein)
- CBL1 (calcineurin B-like protein 1)
- ATDUF1 (agenet domain protein (DOMAIN OF UNKNOWN FUNCTION 724 1))
- KCS1 (3-ketoacyl-CoA synthase 1)
- PUB8 (plant U-box 8)
- ATCHR12 (SNF2/Brahma-type chromatin-remodeling protein CHR12)
- CIPK1 (CBL-interacting protein kinase 1)
- TPS21 (terpene synthase 21)
- CPK32 (calcium-dependent protein kinase 32)
- LP1 (lipid transfer protein 1)
- CYS1 (cystatin-1)
- UPS2 (ureide permease 2)
- CTL2 (chitinase-like protein)
- ATX2 (trithorax-like protein 2)
- MYBC1 (Homeodomain-like superfamily protein)
- GRV2 (DNAJ heat shock N-terminal domain-containing protein)
- SBT5.4 (Subtilase family protein)
- STY2 (Lateral root primordium (LRP) protein-like protein)
- AT3G03670 (Peroxidase superfamily protein)
- GUT1 (Exostosin family protein)
- RH36 (RNA helicase 36)
- UPS4 (ureide permease 4)
- SRS5 (SHI-related sequence 5)
- ACBP3 (acyl-CoA-binding domain 3)
- SPR1 (spiral1)
- DUF8 (agenet domain protein (DOMAIN OF UNKNOWN FUNCTION 724 8))
- HEC1 (basic helix-loop-helix (bHLH) DNA-binding superfamily protein)
- DUF2 (agenet domain protein (DOMAIN OF UNKNOWN FUNCTION 724 2))
- DUF7 (agenet domain protein (DOMAIN OF UNKNOWN FUNCTION 724 7))
- HDG11 (homeodomain GLABROUS 11)
- NRP1 (NAP1-related protein 1)
- TPS04 (terpene synthase 04)
- ACS7 (1-amino-cyclopropane-1-carboxylate synthase 7)
- DUF4 (hypothetical protein (DOMAIN OF UNKNOWN FUNCTION 724 4))
- UPS5 (ureide permease 5)
- AT1G44970 (Peroxidase superfamily protein)
- HMG2 (3-hydroxy-3-methylglutaryl-CoA reductase 2)
- PAPS3 (poly(A) polymerase 3)
- PRHA (pathogenesis related homeodomain protein A)
- GATL3 (galacturonosyltransferase-like 3)
- CYP72C1 (cytochrome p450 72c1)
- POM1 (Chitinase family protein)
- SHI (Lateral root primordium (LRP) protein-like protein)
- PUM9 (pumilio 9)
- ATSTE14B (Isoprenylcysteine carboxyl methyltransferase (ICMT) family)
- PTR1 (peptide transporter 1)
- CLA1 (Deoxyxylulose-5-phosphate synthase)
- SIP2;1 (small and basic intrinsic protein 2;1)
- RAB1C (RAB GTPase homolog 1C)
- TCH2 (EF hand calcium-binding protein family)
- PTB2 (polypyrimidine tract-binding protein 2)
- TPS12 (terpenoid synthase 12)
- MLO5 (Seven transmembrane MLO family protein)
- DREB19 (Integrase-type DNA-binding superfamily protein)
- KCS6 (3-ketoacyl-CoA synthase 6)
- nPAP (nuclear poly(a) polymerase)
- DUF 10 (agenet domain protein (DOMAIN OF UNKNOWN FUNCTION 724 10))
- WOX13 (WUSCHEL related homeobox 13)
- SIP1A (small and basic intrinsic protein 1A)

Collection: other
